Pathway: siroheme biosynthesis
Organism: Cronobacter sakazakii (strain ATCC BAA-894) (Enterobacter sakazakii)

Class: Porphyrin-containing compound metabolism

Sub-pathway: precorrin-2 from uroporphyrinogen III
Step 1 of 1: Siroheme synthase 1, gene cysG1 (ESA_00538), UniProt A7MJ67, EC 2.1.1.107, 1.3.1.76, 4.99.1.4
  uroporphyrinogen III + 2 S-adenosyl-L-methionine = precorrin-2 + 2 S-adenosyl-L-homocysteine + H(+) [RHEA:32459]
  precorrin-2 + NAD(+) = sirohydrochlorin + NADH + 2 H(+) [RHEA:15613]
  siroheme + 2 H(+) = sirohydrochlorin + Fe(2+) [RHEA:24360]
  Function: Multifunctional enzyme that catalyzes the SAM-dependent methylations of uroporphyrinogen III at position C-2 and C-7 to form precorrin-2 via precorrin-1. Then it catalyzes the NAD-dependent ring dehydrogenation of precorrin-2 to yield sirohydrochlorin. Finally, it catalyzes the ferrochelation of sirohydrochlorin to yield siroheme.
  Evidence for the pathway: by sequence model
Step 1 of 1: Siroheme synthase 2, gene cysG2 (ESA_04366), UniProt A7MKK9, EC 2.1.1.107, 1.3.1.76, 4.99.1.4
  uroporphyrinogen III + 2 S-adenosyl-L-methionine = precorrin-2 + 2 S-adenosyl-L-homocysteine + H(+) [RHEA:32459]
  precorrin-2 + NAD(+) = sirohydrochlorin + NADH + 2 H(+) [RHEA:15613]
  siroheme + 2 H(+) = sirohydrochlorin + Fe(2+) [RHEA:24360]
  Function: Multifunctional enzyme that catalyzes the SAM-dependent methylations of uroporphyrinogen III at position C-2 and C-7 to form precorrin-2 via precorrin-1. Then it catalyzes the NAD-dependent ring dehydrogenation of precorrin-2 to yield sirohydrochlorin. Finally, it catalyzes the ferrochelation of sirohydrochlorin to yield siroheme.
  Evidence for the pathway: by sequence model

Sub-pathway: sirohydrochlorin from precorrin-2
Step 1 of 1: Siroheme synthase 1, gene cysG1 (ESA_00538), UniProt A7MJ67, EC 2.1.1.107, 1.3.1.76, 4.99.1.4
  uroporphyrinogen III + 2 S-adenosyl-L-methionine = precorrin-2 + 2 S-adenosyl-L-homocysteine + H(+) [RHEA:32459]
  precorrin-2 + NAD(+) = sirohydrochlorin + NADH + 2 H(+) [RHEA:15613]
  siroheme + 2 H(+) = sirohydrochlorin + Fe(2+) [RHEA:24360]
  Function: Multifunctional enzyme that catalyzes the SAM-dependent methylations of uroporphyrinogen III at position C-2 and C-7 to form precorrin-2 via precorrin-1. Then it catalyzes the NAD-dependent ring dehydrogenation of precorrin-2 to yield sirohydrochlorin. Finally, it catalyzes the ferrochelation of sirohydrochlorin to yield siroheme.
  Evidence for the pathway: by sequence model
Step 1 of 1: Siroheme synthase 2, gene cysG2 (ESA_04366), UniProt A7MKK9, EC 2.1.1.107, 1.3.1.76, 4.99.1.4
  uroporphyrinogen III + 2 S-adenosyl-L-methionine = precorrin-2 + 2 S-adenosyl-L-homocysteine + H(+) [RHEA:32459]
  precorrin-2 + NAD(+) = sirohydrochlorin + NADH + 2 H(+) [RHEA:15613]
  siroheme + 2 H(+) = sirohydrochlorin + Fe(2+) [RHEA:24360]
  Evidence for the pathway: by sequence model

Sub-pathway: siroheme from sirohydrochlorin
Step 1 of 1: Siroheme synthase 1, gene cysG1 (ESA_00538), UniProt A7MJ67, EC 2.1.1.107, 1.3.1.76, 4.99.1.4
  uroporphyrinogen III + 2 S-adenosyl-L-methionine = precorrin-2 + 2 S-adenosyl-L-homocysteine + H(+) [RHEA:32459]
  precorrin-2 + NAD(+) = sirohydrochlorin + NADH + 2 H(+) [RHEA:15613]
  siroheme + 2 H(+) = sirohydrochlorin + Fe(2+) [RHEA:24360]
  Evidence for the pathway: by sequence model
Step 1 of 1: Siroheme synthase 2, gene cysG2 (ESA_04366), UniProt A7MKK9, EC 2.1.1.107, 1.3.1.76, 4.99.1.4
  uroporphyrinogen III + 2 S-adenosyl-L-methionine = precorrin-2 + 2 S-adenosyl-L-homocysteine + H(+) [RHEA:32459]
  precorrin-2 + NAD(+) = sirohydrochlorin + NADH + 2 H(+) [RHEA:15613]
  siroheme + 2 H(+) = sirohydrochlorin + Fe(2+) [RHEA:24360]
  Evidence for the pathway: by sequence model
